MNXR206165: reaction in the MetaNetX namespace

Reaction: (S)-carnitine + (11Z)-octadecenoyl-CoA = CAR(18:1(11E)) + CoA
Mass and charge balanced.
Compounds:
- (S)-carnitine (MNXM1105736; chebi:11060), C7H15NO3, charge 0, SMILES C[N+](C)(C)C[C@@H](O)CC(=O)[O-]
- (11Z)-octadecenoyl-CoA (MNXM728520; chebi:75121), C39H64N7O17P3S, charge -4, SMILES CCCCCC/C=C\CCCCCCCCCC(=O)SCCNC(=O)CCNC(=O)[C@H](O)C(C)(C)COP(=O)([O-])OP(=O)([O-])OC[C@H]1O[C@@H](N2C=NC3=C2N=CN=C3N)[C@H](O)[C@@H]1OP(=O)([O-])[O-]
- CAR(18:1(11E)) (MNXM1371268; chebi:165598), C25H47NO4, charge 0, SMILES CCCCCC/C=C/CCCCCCCCCC(=O)O[C@@H](CCC(=O)[O-])[N+](C)(C)C
- CoA (MNXM727276; chebi:57287), C21H32N7O16P3S, charge -4, SMILES CC(C)(COP(=O)([O-])OP(=O)([O-])OC[C@H]1O[C@@H](N2C=NC3=C2N=CN=C3N)[C@H](O)[C@@H]1OP(=O)([O-])[O-])[C@@H](O)C(=O)NCCC(=O)NCCS

The same reaction in each source database:
- VMH OCD11COACPT1: L-Carnitine + 11-octadecenoylcoa => Coenzyme A + 11-octadecenoyl carnitine
- VMH OCD11CRNCPT2: Coenzyme A + 11-octadecenoyl carnitine => L-Carnitine + 11-octadecenoylcoa
